Organism: Escherichia coli (strain K12)

Member: Lipopolysaccharide core heptose(II)-phosphate phosphatase, gene ais (b2252), UniProt P45565, EC 3.1.3.-
  Location: Periplasm
  Function: Catalyzes the dephosphorylation of heptose(II) of the outer membrane lipopolysaccharide core.

Pathway: lipopolysaccharide metabolism (bacterial outer membrane biogenesis) in Escherichia coli (strain K12).
